Complex: Integrin alphav-beta6 complex
Organism: Homo sapiens
Complex Portal accession: CPX-1820
Also called: alpha-v/beta-6 integrin complex; αvβ6 integrin complex
Assembly: Heterodimer

Cell adhesion, bi-directional signaling receptor which functions as a link between the extra-cellular matrix and the cytoskeleton. Receptor for fibronectin and cytotactin. It recognizes the sequence R-G-D in its ligands. Internalisation of integrin alpha-V/beta-6 via clathrin-mediated endocytosis promotes carcinoma cell invasion.

Properties: Heterodimer of an alpha and a beta subunit. The alpha subunit is composed of an heavy and a light chain linked by a disulfide bond. The ligand-binding site forms in a region at the intersection of the integrin alpha-chain beta-propeller and the betaI domain, with the alpha chain being central in determining ligand specificity.

Gene Ontology: alphav-beta6 integrin complex (GO:0034685); transmembrane signaling receptor activity (GO:0004888); integrin-mediated signaling pathway (GO:0007229); cell-matrix adhesion (GO:0007160)

Components:
1. ITGAV (Integrin alpha-V, UniProt P06756), 1 copy
2. ITGB6 (Integrin beta-6, UniProt P18564), 1 copy

Reactome: R-HSA-216024
PDB structures: 5FFG, 4UM8, 4UM9
ChEMBL targets: CHEMBL2111416
Evidence: physical interaction evidence used in manual assertion (ECO:0000353); intact:EBI-15932603
References: PMID 12297042, PMID 19693543, PMID 25383667